CeRNA network regulates the role of GMCs in the progression of DN through the cell death-fibrosis pathway
Research progress on non-coding RNA regulatory networks and targeted therapy in diabetic nephropathy. Xiaxia Wang, et al. Front Endocrinol (Lausanne). 2025;16(NA). PMC12339344, F5

The ceRNA network regulates the role of GMCs in the progression of DN through the cell death-fibrosis pathway. In addition, lncRNA-HCP5 up-regulated HMGA2 expression through sponge adsorption of miR-93-5p, which activated the AKT/mTOR pathway, promoted inflammation, apoptosis and fibrosis, and drove DN progression; whereas lncRNA-GAS5 deregulated the inhibition of SIRT1 through sponge adsorption of miR-221, inhibited the expression of inflammation and fibrosis-related factors and, delayed DN progression. In addition, circ_AKT3 deregulated the inhibition of E-cadherin by miR-296-3p through adsorption of miR-296-3p, which in turn inhibited ECM-associated protein synthesis and apoptosis and suppressed DN progression. And circ_LARP1B, by adsorbing miR-578, deregulated the inhibitory effect of miR-578 on TLR4, which in turn activated the inflammation axis and promoted DN progression. circ_0060077, circ_0068087, circ_TAOK1, circ_0003928, and hsa_circ_0003928 adsorbed miR-145-5p, miR-106a-5p, miR-142-3p, miR-31-5p, and miR-151-3p via sponge, promoted the expression of VASN, ROCK2, SOX6, MAPK6, and Anxa2, which exacerbated HG-induced renal tubular cell injury through the cell death-fibrosis pathway

Text mining of the figure suggests these Homo sapiens genes: HK2, HMGA2, SIRT1, TNF, EGFR, NLRP3, KLF5, HDAC4
